Kinetic measurements of one enzymatic reaction
Homo sapiens: thymidine kinase (EC 2.7.1.21), TK2 (O00142). Source: Activity profiles of deoxynucleoside kinases and 5`-nucleotidases in cultured adipocytes and myoblastic cells: insights into mitochondrial toxicity of nucleoside analogs (PMID 15748706).
  - forward direction; tissue CEM cell; specific enz. activity 1.667e-11 ± 1.667e-12 mol s^-1 g^-1, concentration(ATP) 0.005 M, concentration(1-beta-D-Arabinofuranosylthymine) 1.1e-05 M
Mus musculus: thymidine kinase (EC 2.7.1.21), Tk2 (Q9R088). Source: Activity profiles of deoxynucleoside kinases and 5`-nucleotidases in cultured adipocytes and myoblastic cells: insights into mitochondrial toxicity of nucleoside analogs (PMID 15748706).
  - forward direction; tissue 3T3-L1 cell; concentration(1-beta-D-Arabinofuranosylthymine) 1.1e-05 M, concentration(ATP) 0.005 M, specific enz. activity 1.667e-11 ± 1.667e-12 mol s^-1 g^-1
  - forward direction; tissue adipocyte; concentration(ATP) 0.005 M, specific enz. activity 2.667e-11 ± 1.667e-12 mol s^-1 g^-1, concentration(1-beta-D-Arabinofuranosylthymine) 1.1e-05 M
Rattus norvegicus: thymidine kinase (EC 2.7.1.21). Source: Activity profiles of deoxynucleoside kinases and 5`-nucleotidases in cultured adipocytes and myoblastic cells: insights into mitochondrial toxicity of nucleoside analogs (PMID 15748706).
  - forward direction; tissue myoblast cell line; concentration(1-beta-D-Arabinofuranosylthymine) 1.1e-05 M, concentration(ATP) 0.005 M, specific enz. activity 5e-11 ± 5e-12 mol s^-1 g^-1
  - forward direction; tissue myoblast cell line; concentration(ATP) 0.005 M, concentration(1-beta-D-Arabinofuranosylthymine) 1.1e-05 M, specific enz. activity 1.333e-11 ± 1.667e-12 mol s^-1 g^-1

Reaction: ATP + 1-beta-D-Arabinofuranosylthymine <-> ADP + 1-beta-D-Arabinofuranosylthymine 5'-monophosphate (SABIO-RK)
MetaNetX Reaction: MNXR129773